Pathway figure: Interaction among BMSCs, osteoblasts and osteoclasts
Paper: Epigenetic transcriptional regulation of skeletal aging: The emerging role of m6A methylation. Changheng Song, et al. J Orthop Translat. 2026 May;58(NA). PMC13068658, F2
Automatic matches of the figure's words to Homo sapiens gene names (unchecked): IGF1, DDR2, RUNX2

Caption: The interaction among BMSCs, osteoblasts and osteoclasts. (a) The formation of osteoclasts; (b) The formation of osteoblasts; (c) The interaction among BMSCs, osteoblasts and osteoclasts are the core link in the regulation of bone homeostasis, and its communication mechanism precisely coordinates the bone remodeling process through multiple pathways
